# Major prion protein (PRNP) (Major prion protein, PRNP, UniProt P04156)

Organism: Homo sapiens

## Function
The function of PrP is still under debate. May play a role in neuronal development and synaptic plasticity. May be required for neuronal myelin sheath maintenance. May play a role in iron uptake and iron homeostasis. Isoform 2 may act as a growth suppressor by arresting the cell cycle at the G0/G1 phase. Soluble oligomers are toxic to cultured neuroblastoma cells and induce apoptosis (in vitro)

## Reactions it takes part in
DnaJ homolog subfamily B member 6 (DNAJB6) => Major prion protein (PRNP)
Major prion protein (PRNP) => PrPsc
LAMA1-LAMB1-LAMC1 complex => Major prion protein (PRNP)
Amyloid-like protein 1 (APLP1) => Major prion protein (PRNP)
Nuclear factor erythroid 2-related factor 2 (NFE2L2) => Major prion protein (PRNP)
Glial fibrillary acidic protein => Major prion protein (PRNP)
Apoptosis regulator Bcl-2 => Major prion protein (PRNP)
Endoplasmic reticulum chaperone BiP (HSPA5) => Major prion protein (PRNP)
DnaJ homolog subfamily B member 1 (DNAJB1) => Major prion protein (PRNP)
40S ribosomal protein SA (RPSA) => Major prion protein (PRNP)